beta-Naphthoflavone
Lithobates pipiens, Comparative Toxicogenomics Database, MeSH D019324

Beta-Naphthoflavone results in increased activity of protein:
- CYP1A1 (PMID 9535735)
